MNXR195926: R06497

Reaction: dTDP-L-oleandrose (MNXM1082) + Avermectin B1b monosaccharide (MNXM1370815) = avermectin B1b (MNXM1363744) + dTDP (MNXM152) + 3 H(+) (MNXM1)
Mass and charge balanced.
Compounds:
- dTDP-L-oleandrose (MNXM1082; chebi:29732), C17H28N2O14P2, charge 0, SMILES CO[C@H]1C[C@@H](OP(=O)(O)OP(=O)(O)OC[C@H]2O[C@@H](N3C=C(C)C(=O)NC3=O)C[C@@H]2O)O[C@@H](C)[C@@H]1O
- Avermectin B1b monosaccharide (MNXM1370815; seedM:cpd08762), C40H58O11, charge 0, SMILES CO[C@H]1C[C@H](O[C@@H]2/C(C)=C/C[C@@H]3C[C@@H](C[C@]4(C=C[C@H](C)[C@@H](C(C)C)O4)O3)OC(=O)[C@@H]3C=C(C)[C@@H](O)[C@H]4OC/C(=C/C=C/[C@@H]2C)[C@]43O)O[C@@H](C)[C@@H]1O
- avermectin B1b (MNXM1363744; chebi:29537), C47H70O14, charge 0, SMILES CO[C@H]1C[C@H](O[C@H]2[C@H](C)O[C@@H](O[C@@H]3/C(C)=C/C[C@@H]4C[C@@H](C[C@]5(C=C[C@H](C)[C@@H](C(C)C)O5)O4)OC(=O)[C@@H]4C=C(C)[C@@H](O)[C@H]5OC/C(=C\C=C\[C@@H]3C)[C@]54O)C[C@@H]2OC)O[C@@H](C)[C@@H]1O
- dTDP (MNXM152; chebi:58369), C10H13N2O11P2, charge -3, SMILES CC1=CN([C@H]2C[C@H](O)[C@@H](COP(=O)([O-])OP(=O)([O-])[O-])O2)C(=O)NC1=O
- H(+) (MNXM1; mnx:PROTON), H, charge 1, SMILES [H+]
EC numbers: 2.4.1.-

The same reaction in each source database:
- ModelSEED rxn04358 (R06497): dTDP-L-oleandrose + Avermectin B1b monosaccharide = dTDP + Avermectin B1b
